EC 3.5.1.1: asparaginase (BRENDA) (part 6 of 10)
Reaction: L-asparagine + H2O = L-aspartate + NH3

Protein in Priestia megaterium: studied in [Lu 2019, Pal Roy 2019]
Substrates and products in Priestia megaterium: L-asparagine + H2O -> L-aspartate + NH3 [Lu 2019, Pal Roy 2019]
Metals and ions in Priestia megaterium: Na+ (10 mM, 110% of initial activity) [Pal Roy 2019]
Inhibitors (-) in Priestia megaterium: Ca2+ (10 mM, 16.5% of initial activity) [Pal Roy 2019]; Co2+ (10 mM, 35.6% of initial activity) [Pal Roy 2019]; Cu2+ (10 mM, 22.3% of initial activity) [Pal Roy 2019]; Fe2+ (10 mM, 13.3% of initial activity) [Pal Roy 2019]; Hg2+ (10 mM, 23% of initial activity) [Pal Roy 2019]; Mg2+ (10 mM, 3.3% of initial activity) [Pal Roy 2019]; Mn2+ (10 mM, 20.5% of initial activity) [Pal Roy 2019]; SDS (2 mM, 3.1% of initial activity) [Pal Roy 2019]
KM in Priestia megaterium: 21.6 mM for L-asparagine (mutant V26A/E30G/D181G/V245G/G276D, pH 8.0, 40°C) [Lu 2019]; 26.1 mM for L-asparagine (mutant V26A/E30G/K122N/G276D, pH 8.0, 40°C) [Lu 2019]; 28.6 mM for L-asparagine (wild-type, pH 8.0, 40°C) [Lu 2019]; 0.2 mM for L-asparagine (37°C, pH 8.5) [Pal Roy 2019]
kcat in Priestia megaterium: 1.62 s-1 for L-asparagine (wild-type, pH 8.0, 40°C) [Lu 2019]; 52.8 s-1 for L-asparagine (mutant V26A/E30G/D181G/V245G/G276D, pH 8.0, 40°C) [Lu 2019]; 57.7 s-1 for L-asparagine (mutant V26A/E30G/K122N/G276D, pH 8.0, 40°C) [Lu 2019]
kcat/KM in Priestia megaterium: 0.055 mM-1 s-1 for L-asparagine (wild-type, pH 8.0, 40°C) [Lu 2019]; 2.21 mM-1 s-1 for L-asparagine (mutant V26A/E30G/K122N/G276D, pH 8.0, 40°C) [Lu 2019]; 2.44 mM-1 s-1 for L-asparagine (mutant V26A/E30G/D181G/V245G/G276D, pH 8.0, 40°C) [Lu 2019]
Specific activity in Priestia megaterium: 55.7 µmol/min/mg (wild-type, pH 8.0, 40°C) [Lu 2019]; 1017 µmol/min/mg (mutant V26A/E30G/K122N/G276D, pH 8.0, 40°C) [Lu 2019]; 1146 µmol/min/mg (mutant V26A/E30G/D181G/V245G/G276D, pH 8.0, 40°C) [Lu 2019]; 215 µmol/min/mg (37°C, pH 8.5) [Pal Roy 2019]
Variants in Priestia megaterium: V26A/E30G/D181G/V245G/G276D (21fold increase in catalytic efficiency, mutant shows tolerance toward wider range of pH values and higher temperatures than its wild-type counterpart) [Lu 2019]; V26A/E30G/K122N/G276D (20fold increase in catalytic efficiency) [Lu 2019]
Subunits in Priestia megaterium: tetramer (4 * 47000, SDS-PAGE) [Pal Roy 2019]
Molecular weight in Priestia megaterium: 185000 Da (gel filtration) [Pal Roy 2019]; 185000 Da (PAGE) [Pal Roy 2019]
pH optimum in Priestia megaterium: 8.5 [Pal Roy 2019]
pH range in Priestia megaterium: 6.5-9 (more than 50% of maximum activity within) [Pal Roy 2019]
Temperature optimum in Priestia megaterium: 37 °C [Pal Roy 2019]
Temperature range in Priestia megaterium: 10-60 °C (more than 40% of maximum activity within) [Pal Roy 2019]
Thermal stability in Priestia megaterium: 60 °C (30 min, at least 40% residual activity) [Pal Roy 2019]
Organic solvents in Priestia megaterium: DMSO (50% , 78% residual activity) [Pal Roy 2019]; Ethanol (50% , 79% residual activity) [Pal Roy 2019]
Application in Priestia megaterium: food industry (approximately 88.5% (0.978 mg/kg) acrylamide can be removed from fried potato chips by mutant V26A/E30G/D181G/V245G/G276D pre-treatment) [Lu 2019]
Names used in Priestia megaterium: AnsA [Lu 2019]

Protein in Nocardiopsis alba: ansA (W0KM71) [Meena 2015]
Natural substrates and products in Nocardiopsis alba: L-asparagine + H2O -> L-aspartate + NH3 (highly specific substrate) [Meena 2015]
Substrates and products in Nocardiopsis alba: no activity with L-glutamine, L-aspartic acid, L-glutamic acid, thiourea, L-histidine, glutathione, L-arginine, and glycine [Meena 2015]
Metals and ions in Nocardiopsis alba: Fe3+ (145.97% activity at 1 mM) [Meena 2015]; K+ (123.41% activity at 1 mM) [Meena 2015]; Na+ (128.21% activity at 1 mM) [Meena 2015]
Activators (+) in Nocardiopsis alba: not influenced by Tween-20 [Meena 2015]; potassium iodide (231.68% activity at 1 mM) [Meena 2015]; Triton X-100 (161.26% activity at 1% (v/v)) [Meena 2015]; Tween-80 (123.45% activity at 1% (v/v)) [Meena 2015]
Inhibitors (-) in Nocardiopsis alba: 2-mercaptoethanol (complete inhibition at 2 mM) [Meena 2015]; Ca2+ (23.69% residual activity at 1 mM) [Meena 2015]; Cd2+ (complete inhibition at 1 mM) [Meena 2015]; Co2+ (91.24% residual activity at 1 mM) [Meena 2015]; Cu2+ (complete inhibition at 1 mM) [Meena 2015]; cysteine (complete inhibition at 1 mM) [Meena 2015]; Hg2+ (complete inhibition at 1 mM) [Meena 2015]; iodoacetamide (complete inhibition at 1 mM) [Meena 2015]; Mg2+ (29.47% residual activity at 1 mM) [Meena 2015]; Mn2+ (31.56% residual activity at 1 mM) [Meena 2015]; urea and EDTA do not reveal any inhibitory effects on enzyme activity [Meena 2015]; SDS (33.21% residual activity at 2% (w/v)) [Meena 2015]; Zn2+ (10.43% residual activity at 1 mM) [Meena 2015]
KM in Nocardiopsis alba: 0.127 mM for L-asparagine (at pH 8.0 and 37°C) [Meena 2015]
Specific activity in Nocardiopsis alba: 1.6 µmol/min/mg (crude enzyme, at pH 8.0 and 37°C) [Meena 2015]; 93.28 µmol/min/mg (after 58.44fold purification, at pH 8.0 and 37°C) [Meena 2015]
pH optimum in Nocardiopsis alba: 8 [Meena 2015]
pH range in Nocardiopsis alba: 6.5-10 (the enzyme is active between pH 6.5 and 10.0, while at lower pH, enzyme activity is decreasing (20%). There is more than 80% of maximum activity between pH 7.0 and 9.0) [Meena 2015]
Temperature optimum in Nocardiopsis alba: 37 °C [Meena 2015]
Temperature range in Nocardiopsis alba: 20-75 °C (the enzyme is active between 20 and 75°C. At temperatures above 37°C, reaction rate declines sharply with the loss of 80% of its original activity at 75°C) [Meena 2015]
pH stability in Nocardiopsis alba: 8-10 (the enzyme preserves more than 90% of its original activity when incubated up to 36 h at pH 8.0-10.0) [Meena 2015]
Storage in Nocardiopsis alba: -20°C, 3 weeks, lyophilized enzyme, no loss of activity [Meena 2015]; 22°C, 24 h, lyophilized enzyme, no loss of activity [Meena 2015]
Cloning in Nocardiopsis alba: expressed in Escherichia coli JM109 cells [Meena 2015]
Purification in Nocardiopsis alba: partially purified by ammonium sulfate precipitation and Q-Sepharose column chromatography [Meena 2015]
Names used in Nocardiopsis alba: AnsA [Meena 2015]; L-asparaginase [Meena 2015]; L-asparagine amidohydrolase [Meena 2015]

Protein in Acinetobacter calcoaceticus: studied in [Wriston 1985, Joner 1976, Wriston 1973, Joner 1973]
Substrates and products in Acinetobacter calcoaceticus: L-Asn + H2O -> L-Asp + NH3 [Wriston 1985, Joner 1976, Wriston 1973, Joner 1973]; D-Asn + H2O -> D-Asp + NH3 (30% of the activity with L-Asn) [Joner 1976]; L-Gln + H2O -> L-Glu + NH3 (to about the same extent as L-Asn) [Joner 1976]; D-Asn + H2O -> D-Asp + NH3 (at 5% of the activity with L-Asn) [Wriston 1973, Joner 1973]; L-Gln + H2O -> L-Glu + NH3 [Wriston 1973]; L-Gln + H2O -> L-Glu + NH3 (at 10% of the activity with L-Asn) [Joner 1973]
Metals and ions in Acinetobacter calcoaceticus: Mg2+ (stimulates) [Joner 1973]
Activators (+) in Acinetobacter calcoaceticus: citrate (stimulates) [Joner 1976]
Inhibitors (-) in Acinetobacter calcoaceticus: KCl [Joner 1976]; Na2SO4 [Joner 1976]; NaCl [Joner 1976]; NaN3 [Joner 1976]; Co2+ [Joner 1973]; Cu2+ [Joner 1973]; Hg2+ [Joner 1973]; NH4+ [Joner 1973]; Ni2+ [Joner 1973]; PCMB (reversed by mercaptoethanol) [Joner 1973]
KM in Acinetobacter calcoaceticus: 2 mM for L-asparagine [Wriston 1985, Joner 1973]; 3 mM for L-Asn [Joner 1976, Wriston 1973]; 0.0048 mM for Asn [Wriston 1973]; 0.0058 mM for Gln [Wriston 1973]
Specific activity in Acinetobacter calcoaceticus: 70 µmol/min/mg [Joner 1976]; 32 µmol/min/mg [Joner 1973]
Subunits in Acinetobacter calcoaceticus: tetramer (4 * 25000, SDS-PAGE) [Joner 1973]
Molecular weight in Acinetobacter calcoaceticus: 105000 Da (gel filtration) [Wriston 1985, Joner 1973]; 130000 Da [Wriston 1985, Wriston 1973]; 130000 Da (gel filtration) [Joner 1976]; 25000 Da (4 * 25000, SDS-PAGE) [Joner 1973]
pH optimum in Acinetobacter calcoaceticus: 8.4-8.8 [Joner 1973]
Thermal stability in Acinetobacter calcoaceticus: 50 °C (3 h, little loss of activity) [Joner 1976]; 30 °C (3 h, stable) [Joner 1973]; 60 °C (5 min, complete inactivation) [Joner 1973]
Stability in Acinetobacter calcoaceticus: freezing at -20°C, complete and irreversible loss of activity [Joner 1976]
Storage in Acinetobacter calcoaceticus: 4°C, pH 6.0, 0.1 M citrate buffer, stable for several weeks [Joner 1976]; -20°C, little loss of activity after prolonged storage [Joner 1973]

Protein in Thermococcus kodakarensis: TK2246 (Q5JHT1) [Hong 2014]; studied in [Dumina 2023]
Natural substrates and products in Thermococcus kodakarensis: L-asparagine + H2O -> L-aspartate + NH3 [Hong 2014, Dumina 2023]
Metals and ions in Thermococcus kodakarensis: Mg2+ (138% activity at 1 mM) [Hong 2014]
Inhibitors (-) in Thermococcus kodakarensis: Ca2+ (80% residual activity at 1 mM) [Hong 2014]; Co2+ (complete inhibition at 1 mM) [Hong 2014]; Cu2+ (15% residual activity at 1 mM) [Hong 2014]; EDTA (90% residual activity at 1 mM) [Hong 2014]; Ni2+ (complete inhibition at 1 mM) [Hong 2014]
KM in Thermococcus kodakarensis: 2.6 mM for L-asparagine (at pH 8.0 and 90°C) [Hong 2014]; 2.6 mM for L-asparagine (pH and temperature not specified in the publication) [Dumina 2023]; 3.1 mM for L-asparagine (pH and temperature not specified in the publication) [Dumina 2023]
kcat in Thermococcus kodakarensis: 694 s-1 for L-asparagine (at pH 8.0 and 90°C) [Hong 2014]
Specific activity in Thermococcus kodakarensis: 541.9 µmol/min/mg (crude enzyme, at pH 8.0 and 90°C) [Hong 2014]; 978.7 µmol/min/mg (after 1.8fold purification, at pH 8.0 and 90°C) [Hong 2014]
Subunits in Thermococcus kodakarensis: homodimer (2 * 37000, SDS-PAGE) [Hong 2014]; dimer [Dumina 2023]; homodimer [Dumina 2023]
Molecular weight in Thermococcus kodakarensis: 37000 Da (2 * 37000, SDS-PAGE) [Hong 2014]; 71000 Da (gel filtration) [Hong 2014]
pH optimum in Thermococcus kodakarensis: 8 [Hong 2014]
pH range in Thermococcus kodakarensis: 6-10 (the enzyme retains 20-90% of its activity between pH 6.0 and 10.0) [Hong 2014]
Temperature optimum in Thermococcus kodakarensis: 90 °C [Hong 2014, Dumina 2023]; 85 °C [Dumina 2023]
Temperature range in Thermococcus kodakarensis: 70-100 °C (the enzyme retains more than 50% activity between 70 and 100°C) [Hong 2014]
Thermal stability in Thermococcus kodakarensis: 90 °C (the enzyme retains almost 90% of its activity after 32 h incubation at 90°C) [Hong 2014]; 85 °C (half-life of the enzyme is nearly 18 h at 85°C) [Dumina 2023]; 90 °C (the enzyme retains 90% of its activity after 32 h at 90°C) [Dumina 2023]
Cloning in Thermococcus kodakarensis: expressed in Escherichia coli BLR(DE3) cells [Hong 2014]
Purification in Thermococcus kodakarensis: Ni-NTA column chromatography, and gel filtration [Hong 2014]
Application in Thermococcus kodakarensis: food industry (the acrylamide contents in baked dough were reduced to sixty percent after treatment with recombinant enzyme as compared to the untreated control) [Hong 2014]
Names used in Thermococcus kodakarensis: Asn [Hong 2014]; L-asparaginase [Hong 2014, Dumina 2023]; AI [Dumina 2023]; AIII [Dumina 2023]; L-ASNase [Dumina 2023]; L-asparagine amidohydrolase [Dumina 2023]

Protein in Homo sapiens: studied in [Stams 2005]; children up to 18 years [Baillargeon 2005]; ASRGL1 (Q7L266) [Nomme 2014, Kante 2018]
Natural substrates and products in Homo sapiens: L-asparagine + H2O -> L-aspartate + NH3 [Stams 2005, Baillargeon 2005, Nomme 2014]; L-asparaginase is cytotoxic, resistance to L-asparaginase in TEL-AML1-negative but not TEL-AML1-positive pediatric acute lymphoblastic cells is due to increased cellular expression of asparagine synthase, overview [Stams 2005]; to become enzymatically active, ASNase3 must undergo autocleavage between residues Gly167 and Thr168 [Nomme 2014]
Substrates and products in Homo sapiens: beta-L-Asp-L-Phe + H2O -> ? [Nomme 2014]
Activators (+) in Homo sapiens: glycine (the enzyme is activated by incubating for 4 days in a 2.0 M glycine (pH 9.0) solution at room temperature) [Nomme 2014]
KM in Homo sapiens: 0.12 mM for beta-L-Asp-L-Phe (wild type enzyme, at pH 7.5 and 37°C) [Nomme 2014]; 2.09 mM for L-asparagine (wild type enzyme, at pH 7.5 and 37°C) [Nomme 2014]
kcat in Homo sapiens: 0.8 s-1 for beta-L-Asp-L-Phe (wild type enzyme, at pH 7.5 and 37°C) [Nomme 2014]; 3.19 s-1 for L-asparagine (wild type enzyme, at pH 7.5 and 37°C) [Nomme 2014]
kcat/KM in Homo sapiens: 1.52 mM-1 s-1 for L-asparagine (wild type enzyme, at pH 7.5 and 37°C) [Nomme 2014]; 6.66 mM-1 s-1 for beta-L-Asp-L-Phe (wild type enzyme, at pH 7.5 and 37°C) [Nomme 2014]
Variants in Homo sapiens: T168S (the mutant shows no self-cleavage) [Nomme 2014]; T186V (the inactive mutant shows partial (45%) self-cleavage) [Nomme 2014]; T219A (the inactive mutant shows a complete, albeit slow self-cleavage) [Nomme 2014]; T219V (the inactive mutant displays partial (50%) self-cleavage) [Nomme 2014]
Subunits in Homo sapiens: heterodimer (1 * 20000 + 1 * 12000, uncleaved inactive form, SDS-PAGE) [Nomme 2014]; x * 34100, mass spectrometry [Kante 2018]
Molecular weight in Homo sapiens: 12000 Da (1 * 20000 + 1 * 12000, uncleaved inactive form, SDS-PAGE) [Nomme 2014]; 20000 Da (1 * 20000 + 1 * 12000, uncleaved inactive form, SDS-PAGE) [Nomme 2014]; 37000 Da (gel filtration) [Nomme 2014]
Crystal structure in Homo sapiens: hanging drop vapor diffusion method, using 2.2-2.5 M sodium malonate (pH 7.0) [Nomme 2014]
Cloning in Homo sapiens: expressed in Escherichia coli BL21(DE3) C41 cells [Nomme 2014]; expression in Escherichia coli [Kante 2018]
Purification in Homo sapiens: nickel affinity column chromatography [Nomme 2014]; recombinant protein [Kante 2018]
Renaturation in Homo sapiens: the refolding efficiency of recombinant enzyme from inclusion bodies is maximal at pH 8.5 (84%) and temperature 25°C (86%) [Kante 2018]
Application in Homo sapiens: medicine (the enzyme is widely used in chemotherapy for treatment of children with acute lymphoblastic leukemia, in vivo and in vitro resistance of the cells to the enzyme can occur) [Stams 2005]; diagnostics (the enzyme is a marker of chemotherapy dose modification during the induction phase in children with acute lymphoblastic leukemia, overview) [Baillargeon 2005]; synthesis (optimization of production and process conditions for recombinant human enzyme. The maximum biomass yield of 6.7 g/l of enzyme is achieved with fed-batch fermentation. The refolding efficiency is optimal at pH 8.5 (84%) and temperature 25°C (86%)) [Kante 2018]
Names used in Homo sapiens: L-asparaginase [Stams 2005, Baillargeon 2005, Nomme 2014]; ASNase3 [Nomme 2014]; ASRGL1 [Kante 2018]

Protein in Serratia marcescens: studied in [Wriston 1985, Whelan 1974, Wriston 1973, Wriston 1971, Verma 2007, Kumar 2010, Agarwal 2011]
Substrates and products in Serratia marcescens: L-Asn + H2O -> L-Asp + NH3 [Wriston 1985, Whelan 1974, Wriston 1973, Wriston 1971]; enzyme has antitumor activity [Wriston 1971]; L-asparagine + H2O -> L-aspartate + NH3 [Kumar 2010]
KM in Serratia marcescens: 0.1 mM for L-asparagine [Wriston 1985, Wriston 1973]
Specific activity in Serratia marcescens: 226 µmol/min/mg [Whelan 1974]; 2.11 µmol/min/mg (Serratia marcescens NCIM 2919 grown on medium containing L-asparagine, localized in the periplasm, 37°C, pH 8.6) [Kumar 2010]; 2.52 µmol/min/mg (Serratia marcescens MTCC 97 grown on medium containing glucose + L-asparagine, localized in the periplasm, 37°C, pH 8.6) [Kumar 2010]; 2.94 µmol/min/mg (Serratia marcescens MTCC 97 grown on medium containing glucose, localized in the periplasm, 37°C, pH 8.6) [Kumar 2010]; 2.99 µmol/min/mg (Serratia marcescens MTCC 97 grown on medium containing L-asparagine, localized in the periplasm, 37°C, pH 8.6) [Kumar 2010]; 3.64 µmol/min/mg (Serratia marcescens NCIM 2919 grown on medium containing glucose + L-asparagine, localized in the periplasm, 37°C, pH 8.6) [Kumar 2010]; 3.81 µmol/min/mg (Serratia marcescens NCIM 2919 grown on medium containing glucose, localized in the periplasm, 37°C, pH 8.6) [Kumar 2010]; 7.25 µmol/min/mg (Serratia marcescens NCIM 2919 grown on medium containing glucose, localized in the cytoplasm, 37°C, pH 8.6) [Kumar 2010]; 8.36 µmol/min/mg (Serratia marcescens MTCC 97 grown on medium containing glucose, localized in the cytoplasm, 37°C, pH 8.6) [Kumar 2010]; 28.13 µmol/min/mg (Serratia marcescens MTCC 97 grown on medium containing L-asparagine, localized in the cytoplasm, 37°C, pH 8.6) [Kumar 2010]; 30.57 µmol/min/mg (Serratia marcescens MTCC 97 grown on medium containing glucose + L-asparagine, localized in the cytoplasm, 37°C, pH 8.6) [Kumar 2010]; 31.45 µmol/min/mg (Serratia marcescens NCIM 2919 grown on medium containing glucose + L-asparagine, localized in the cytoplasm, 37°C, pH 8.6) [Kumar 2010]; 33.73 µmol/min/mg (Serratia marcescens NCIM 2919 grown on medium containing L-asparagine, localized in the cytoplasm, 37°C, pH 8.6) [Kumar 2010]
Localisation in Serratia marcescens: cytoplasm [Kumar 2010]; periplasm [Kumar 2010]
Source tissue in Serratia marcescens: culture condition:D-glucose-grown cell (study of the effect of various carbon sources on pH of the broth and L-asparaginase production) [Kumar 2010]; culture condition:D-glucose-L-asparagine-grown cell (study of the effect of various carbon sources on pH of the broth and L-asparaginase production) [Kumar 2010]; culture condition:L-asparagine-grown cell (study of the effect of various carbon sources on pH of the broth and L-asparaginase production) [Kumar 2010]
Post-translational modification in Serratia marcescens: no modification (neither amino sugars no neutral sugars detected) [Whelan 1974]
Subunits in Serratia marcescens: tetramer (4 * 37000, SDS-PAGE) [Whelan 1974]
Molecular weight in Serratia marcescens: 147000 Da (equilibrium sedimentation) [Wriston 1985, Whelan 1974]; 37000 Da (4 * 37000, SDS-PAGE) [Whelan 1974]; 147000 Da (ultracentrifugation) [Wriston 1973]; 150000 Da (sucrose density gradient centrifugation) [Wriston 1973, Wriston 1971]
pH optimum in Serratia marcescens: 6.9 (broad) [Wriston 1985, Wriston 1971]; 8.5 [Wriston 1985, Whelan 1974]
Renaturation in Serratia marcescens: urea denaturation is reversible [Wriston 1971]
Application in Serratia marcescens: medicine (enzyme has antitumor activity) [Wriston 1971]; synthesis (production of L-asparaginase from Serratia marcescens SK-07 in a batch bioreactor. The optimal levels of L-asparagine, glucose, yeast extract and peptone are 0.93, 3.81, 3.65 and 1.47 g/l, respectively, and maximal L-asparaginase production of 25.02 U mg/1 can be obtained. L-asparagine is the most favourable carbon source for enhanced production of L-asparaginase) [Agarwal 2011]

Protein in Wolinella succinogenes: studied in [Wriston 1985, Distasio 1976, Reinert 2006]; ansA (P50286) [Nguyen 2017]
Natural substrates and products in Wolinella succinogenes: L-asparagine + H2O -> L-aspartate + NH3 [Reinert 2006]
Substrates and products in Wolinella succinogenes: L-Asn + H2O -> L-Asp + NH3 [Wriston 1985, Distasio 1976]; D-Asn + H2O -> D-Asp + NH3 (6.5% of the activity with L-Asn) [Distasio 1976]; L-aspartic acid beta-hydroxamate + H2O -> L-Asp + hydroxylamine [Distasio 1976]; L-Gln + H2O -> L-Glu + NH3 (not hydrolyzed at significant rate) [Distasio 1976]; L-asparagine + H2O -> L-aspartate + NH3 [Nguyen 2017]; L-glutamine + H2O -> L-glutamate + NH3 (reaction of EC 3.5.1.2) [Nguyen 2017]
KM in Wolinella succinogenes: 0.0478 mM for L-asparagine [Wriston 1985, Distasio 1976]; 0.0217 mM for L-asparagine (wild-type, 37°C, pH not specified in the publication) [Nguyen 2017]; 0.0236 mM for L-asparagine (mutant S121P, 37°C, pH not specified in the publication) [Nguyen 2017]; 0.32 mM for L-glutamine (mutant S121P, 37°C, pH not specified in the publication) [Nguyen 2017]; 0.38 mM for L-glutamine (wild-type, 37°C, pH not specified in the publication) [Nguyen 2017]
kcat in Wolinella succinogenes: 1.58 s-1 for L-glutamine (wild-type, 37°C, pH not specified in the publication) [Nguyen 2017]; 11.33 s-1 for L-glutamine (mutant S121P, 37°C, pH not specified in the publication) [Nguyen 2017]; 86.7 s-1 for L-asparagine (mutant S121P, 37°C, pH not specified in the publication) [Nguyen 2017]; 97.8 s-1 for L-asparagine (wild-type, 37°C, pH not specified in the publication) [Nguyen 2017]
kcat/KM in Wolinella succinogenes: 4.2 mM-1 s-1 for L-glutamine (wild-type, 37°C, pH not specified in the publication) [Nguyen 2017]; 35.3 mM-1 s-1 for L-glutamine (mutant S121P, 37°C, pH not specified in the publication) [Nguyen 2017]; 3700 mM-1 s-1 for L-asparagine (mutant S121P, 37°C, pH not specified in the publication) [Nguyen 2017]; 4500 mM-1 s-1 for L-asparagine (wild-type, 37°C, pH not specified in the publication) [Nguyen 2017]
Specific activity in Wolinella succinogenes: 202 µmol/min/mg [Distasio 1976]
Post-translational modification in Wolinella succinogenes: no modification (no carbohydrate and phosphorus detected) [Distasio 1976]
Variants in Wolinella succinogenes: applicated to mice, the enzyme abolishes serum asparagine, but not glutamine, the enzyme does not alter protein synthesis, overview [Reinert 2006]; S121P (mutant gains L-glutaminase activity, but retains L-asparaginase activity comparable to wild-type) [Nguyen 2017]
Subunits in Wolinella succinogenes: x * 37000, SDS-PAGE [Distasio 1976]
Molecular weight in Wolinella succinogenes: 146000 Da [Wriston 1985, Distasio 1976]; 37000 Da (x * 37000, SDS-PAGE) [Distasio 1976]
pH optimum in Wolinella succinogenes: 7.3 [Distasio 1976]
Storage in Wolinella succinogenes: -20°C, stable for at least 3 months [Distasio 1976]
Crystal structure in Wolinella succinogenes: wild-type and mutant S121P. Residue 121 impacts the conformation of the conserved tyrosine 27, a component of the catalytically-important flexible N-terminal loop [Nguyen 2017]
Application in Wolinella succinogenes: medicine (L-asparaginase is important in the induction regimen for treating human acute lymphoblastic leukemia, cytotoxic complications are clinically significant problems lacking mechanistic insight, the enzyme is used in the treatment of both pediatric andadult forms of acute lymphoblastic leukemia, ALL) [Reinert 2006]
Names used in Wolinella succinogenes: L-asparaginase [Reinert 2006]

Protein in Staphylococcus sp.: studied in [Wriston 1973, Verma 2007, Prakasham 2007]; J9H7D1 [Han 2014]
Natural substrates and products in Staphylococcus sp.: L-asparagine + H2O -> L-aspartate + NH3 (100% activity) [Han 2014]
Substrates and products in Staphylococcus sp.: L-Asn + H2O -> L-Asp + NH3 [Wriston 1973]; L-glutamine + H2O -> ? (58.2% activity compared to L-asparagine) [Han 2014]
Metals and ions in Staphylococcus sp.: Co2+ (about 263.9% activity at 10 mM) [Han 2014]; Cu2+ (about 109.3% activity at 10 mM) [Han 2014]; Fe2+ (about 203.7% activity at 10 mM) [Han 2014]; not influenced by K+ [Han 2014]
Inhibitors (-) in Staphylococcus sp.: Mg2+ (about 25% residual activity at 10 mM) [Han 2014]; Ni2+ (about 90% residual activity at 10 mM) [Han 2014]; Zn2+ (about 90% residual activity at 10 mM) [Han 2014]
KM in Staphylococcus sp.: 2.2 mM for L-asparagine (at pH 8.6 and 37°C) [Han 2014]
kcat in Staphylococcus sp.: 4.65 s-1 for L-asparagine (at pH 8.6 and 37°C) [Han 2014]
Specific activity in Staphylococcus sp.: 0.88 µmol/min/mg (crude cell extract, at pH 8.6 and 37°C) [Han 2014]; 113.1 µmol/min/mg (after 128.47fold purification, at pH 8.6 and 37°C) [Han 2014]
Source tissue in Staphylococcus sp.: culture condition (carbon sources such as sucrose, maltose, galactose, lactose, mannitol and mannose inhibit enzyme production. Exogenous cAMP in presence of carbon sources stimulates L-asparaginase enzyme production) [Verma 2007]; incubation temperature, inoculum level and medium pH, among all fermentation factors, are major influential parameters at their individual level, and contributed to more than 60% of total L-asparaginase production [Prakasham 2007]
Subunits in Staphylococcus sp.: homodimer (2 * 37500, SDS-PAGE) [Han 2014]
Molecular weight in Staphylococcus sp.: 37500 Da (2 * 37500, SDS-PAGE) [Han 2014]
pH optimum in Staphylococcus sp.: 8.6-8.8 [Verma 2007]; 10 [Han 2014]
pH range in Staphylococcus sp.: 8-11 (more than 50% activity between pH 8.0 and 11.0, while activity is dramatically decreased to 20% below pH 8.0) [Han 2014]
Temperature optimum in Staphylococcus sp.: 30-32 °C [Verma 2007]; 37 °C [Han 2014]
Temperature range in Staphylococcus sp.: 37-50 °C (over 90% of activity is retained between 37°C and 50°C. Below 25°C, the enzyme loses most of its activity) [Han 2014]
Thermal stability in Staphylococcus sp.: 37-50 °C (the enzyme shows no loss of activity after 30 min at 37°C and 40% loss of activity after 30 min at 50°C) [Han 2014]
Stability in Staphylococcus sp.: the enzyme retains more than 60% of its activity under 2 M NaCl condition [Han 2014]
Cloning in Staphylococcus sp.: expressed in Escherichia coli BL21(DE3) cells [Han 2014]
Purification in Staphylococcus sp.: Ni-NTA column chromatography [Han 2014]
Names used in Staphylococcus sp.: Asn [Han 2014]; L-asparaginase [Han 2014]

Protein in Lupinus arboreus: studied in [Wriston 1985, Chang 1981, Lough 1992, Verma 2007]
Substrates and products in Lupinus arboreus: L-Asn + H2O -> L-Asp + NH3 [Wriston 1985, Chang 1981, Lough 1992]; DL-aspartyl hydroxamate + H2O -> DL-Asp + hydroxylamine (66% of the activity with L-Asn) [Chang 1981]
Inhibitors (-) in Lupinus arboreus: 3-Cyano-L-Ala [Chang 1981]; 5-Diazo-4-oxo-L-norvaline [Chang 1981]; Cys [Chang 1981]; D-Asn [Chang 1981]; D-Asp [Chang 1981]; DL-aspartyl hydroxamate [Chang 1981]; ethylenediamine (weak) [Chang 1981]; Gly [Chang 1981]; Gly methyl ester [Chang 1981]; Gly-Gly [Chang 1981]; L-Asp [Chang 1981]; Succinamide (weak) [Chang 1981]
KM in Lupinus arboreus: 6.6 mM for L-asparagine [Wriston 1985, Chang 1981]
Specific activity in Lupinus arboreus: 2.97 µmol/min/mg [Chang 1981]; 0.27 µmol/min/mg (enzyme form C) [Lough 1992]; 1.41 µmol/min/mg (enzyme form A) [Lough 1992]; 1.52 µmol/min/mg (enzyme form B) [Lough 1992]
Source tissue in Lupinus arboreus: flower bud [Chang 1981, Verma 2007]; leaf [Chang 1981, Verma 2007]; root (tips) [Chang 1981]; seed [Chang 1981, Lough 1992]; root tip [Verma 2007]; seed (developing) [Verma 2007]
Subunits in Lupinus arboreus: the polypeptides of 14000 Da and 19000 Da are fragmentation products of the 36000 Da subunit [Lough 1992]
Molecular weight in Lupinus arboreus: 75000 Da (gel filtration) [Wriston 1985, Chang 1981]
pH optimum in Lupinus arboreus: 8 [Wriston 1985]
Storage in Lupinus arboreus: -20°C, 30% glycerol, stable for 1 month [Chang 1981]
Purification in Lupinus arboreus: isoform A, B and C [Lough 1992]

References:
[Wriston 1985] Wriston, J.C. Asparaginase (1985), Methods Enzymol., 113, 608-618.
[Chang 1981] Chang, K.S.; Farnden, K.J.F. Purification and properties of asparaginase from Lupinus arboreus and Lupinus angustifolius (1981), Arch. Biochem. Biophys., 208, 49-58.
[Joner 1976] Joner, P.E. Purification and properties of L-asparaginase B from Acinetobacter calcoaceticus (1976), Biochim. Biophys. Acta, 438, 287-295.
[Distasio 1976] Distasio, J.A.; Niederman, R.A.; Kafkewitz, D.; Goodman, D. Purification and characterization of L-asparaginase with anti-lymphoma activity from Vibrio succinogenes (1976), J. Biol. Chem., 251, 6929-6933.
[Whelan 1974] Whelan, H.A.; Wriston, J.C. Purification and properties of L-asparaginase from Serratia marcescens (1974), Biochim. Biophys. Acta, 365, 212-222.
[Wriston 1973] Wriston, J.C.; Yellin, T.O. L-Asparaginase: a review (1973), Adv. Enzymol. Relat. Areas Mol. Biol., 39, 185-248.
[Joner 1973] Joner, P.E.; Kristiansen, T.; Einasson, M. Purification and properties of L-asparaginase A from Acinetobacter calcoaceticus (1973), Biochim. Biophys. Acta, 327, 146-156.
[Wriston 1971] Wriston, J.C. L-Asparaginase (1971), The Enzymes, 3rd Ed. (Boyer, P. D. , ed. ), 4, 101-121.
[Lough 1992] Lough, T.J.; Chang, K.S.; Carne, A.; Monk, B.C.; Reynolds, P.H.S.; Farnden, K.J.F. L-Asparaginase from developing seeds of Lupinus arboreus (1992), Phytochemistry, 31, 1519-1527.
[Stams 2005] Stams, W.A.; den Boer, M.L.; Holleman, A.; Appel, I.M.; Beverloo, H.B.; van Wering, E.R.; Janka-Schaub, G.E.; Evans, W.E.; Pieters, R. Asparagine synthetase expression is linked with L-asparaginase resistance in TEL-AML1-negative but not TEL-AML1-positive pediatric acute lymphoblastic leukemia (2005), Blood, 105, 4223-4225.
[Baillargeon 2005] Baillargeon, J.; Langevin, A.; Lewis, M.; Thomas, P.J.; Mullins, J.; Dugan, J.; Pollock, B.H. L-asparaginase as a marker of chemotherapy dose modification in children with acute lymphoblastic leukemia (2005), Cancer, 104, 2858-2861.
[Reinert 2006] Reinert, R.B.; Oberle, L.M.; Wek, S.A.; Bunpo, P.; Wang, X.P.; Mileva, I.; Goodwin, L.O.; Aldrich, C.J.; Durden, D.L.; McNurlan, M.A.; Wek, R.C.; Anthony, T.G. Role of glutamine depletion in directing tissue-specific nutrient stress responses to L-asparaginase (2006), J. Biol. Chem., 281, 31222-31233.
[Verma 2007] Verma, N.; Kumar, K.; Kaur, G.; Anand, S. L-asparaginase: a promising chemotherapeutic agent (2007), Crit. Rev. Biotechnol., 27, 45-62.
[Prakasham 2007] Prakasham, R.S.; Rao, C.h.S.; Rao, R.S.; Lakshmi, G.S.; Sarma, P.N. L-asparaginase production by isolated Staphylococcus sp. - 6A: design of experiment considering interaction effect for process parameter optimization (2007), J. Appl. Microbiol., 102, 1382-1391.
[Kumar 2010] Kumar, S.; Dasu, V.; Pakshirajan, K. Localization and production of novel L-asparaginase from Pectobacterium carotovorum MTCC 1428 (2010), Process Biochem., 45, 223-229.
[Agarwal 2011] Agarwal, A.; Kumar, S.; Veeranki, V.D. Effect of chemical and physical parameters on the production of L-asparaginase from a newly isolated Serratia marcescens SK-07 (2011), Lett. Appl. Microbiol., 52, 307-313.
[Meena 2015] Meena, B.; Anburajan, L.; Dheenan, P.S.; Begum, M.; Vinithkumar, N.V.; Dharani, G.; Kirubagaran, R. Novel glutaminase free L-asparaginase from Nocardiopsis alba NIOT-VKMA08: production, optimization, functional and molecular characterization (2015), Bioprocess Biosyst. Eng., 38, 373-388.
[Hong 2014] Hong, S.J.; Lee, Y.H.; Khan, A.R.; Ullah, I.; Lee, C.; Park, C.K.; Shin, J.H. Cloning, expression, and characterization of thermophilic L-asparaginase from Thermococcus kodakarensis KOD1 (2014), J. Basic Microbiol., 54, 500-508.
[Han 2014] Han, S.; Jung, J.; Park, W. Biochemical characterization of L-asparaginase in NaCl-tolerant Staphylococcus sp. OJ82 isolated from fermented seafood (2014), J. Microbiol. Biotechnol., 24, 1096-1104.
[Nomme 2014] Nomme, J.; Su, Y.; Lavie, A. Elucidation of the specific function of the conserved threonine triad responsible for human L-asparaginase autocleavage and substrate hydrolysis (2014), J. Mol. Biol., 426, 2471-2485.
[Kante 2018] Kante, R.K.; Vemula, S.; Somavarapu, S.; Mallu, M.R.; Boje Gowd, B.H.; Ronda, S.R. Optimized upstream and downstream process conditions for the improved production of recombinant human asparaginase (rhASP) from Escherichia coli and its characterization (2018), Biologicals, 56, 45-53 .
[Lu 2019] Lu, X.; Chen, J.; Jiao, L.; Zhong, L.; Lu, Z.; Zhang, C.; Lu, F. Improvement of the activity of L-asparaginase I improvement of the catalytic activity of L-asparaginase I from Bacillus megaterium H-1 by in vitro directed evolution (2019), J. Biosci. Bioeng., 128, 683-689 .
[Pal Roy 2019] Pal Roy, M.; Das, V.; Patra, A. Isolation, purification and characterization of an extracellular L-asparaginase produced by a newly isolated Bacillus megaterium strain MG1 from the water bodies of Moraghat forest, Jalpaiguri, India (2019), J. Gen. Appl. Microbiol., 65, 137-144 .
[Nguyen 2017] Nguyen, H.A.; Durden, D.L.; Lavie, A. The differential ability of asparagine and glutamine in promoting the closed/active enzyme conformation rationalizes the Wolinella succinogenes L-asparaginase substrate specificity (2017), Sci. Rep., 7, 41643 .
[Dumina 2023] Dumina, M.; Zhgun, A. Thermo-L-asparaginases from the role in the viability of thermophiles and hyperthermophiles at high temperatures to a molecular understanding of their thermoactivity and thermostability (2023), Int. J. Mol. Sci., 24, 2674.